Model indicating the two-step increase in ex vivo lymphocyte Fas surface expression
A Fashi Lymphoproliferative Phenotype Reveals Non-Apoptotic Fas Signaling in HTLV-1-Associated Neuroinflammation. Soraya Maria Menezes, et al. Front Immunol. 2017;8:97. PMC5306374, F8

Model indicating the two-step increase in ex vivo lymphocyte Fas surface expression. First, following human T-cell lymphotropic virus (HTLV)-1 infection, there is an increase in lymphocyte Fas expression (%) in AC. Second, upon progression to HAM/TSP, Fas expression is increased on a per-cell basis as mean fluorescence intensity (MFI) (Figures A,B). In agreement with its role as a death receptor, Fas+ cells in HC are primed to follow the apoptotic pathway, depicting nuclear condensation and cell blebbing, which is lost upon HTLV-1 infection (AC). In contrast, in HAM/TSP patients, Fashi cells are driven toward proliferation (Figures A,B). We recently discovered a genotype/phenotype interaction for the FAS -670 polymorphism with both apoptosis and proliferation in adult T-cell leukemia (ATL) patients and healthy controls (Khouri et al., submitted). This Fashi proliferating and chemotherapy-resistant leukemic phenotype is in agreement with the recently discovered CD4 T stem cell memory (Tscm) hierarchical apex of ATL. The same FAS -670 polymorphism also determined CD4 Tscm levels in a genome-wide twin study, confirming our hypothesis (Khouri et al., submitted). Therefore, a genetically determined interferon (IFN)/STAT1/FAS axis might help explain the proliferative, non-apoptotic phenotype in HAM/TSP suggesting CD4 Tscm as a pivotal factor not only in ATL but also in HAM/TSP pathogenesis. Considering STAT1 and FAS are in the HAM/TSP gene signature, our data further refine the data of Tattermusch et al. () It is not unexpected that a Tscm phenotype is absent from the disease signature, since Tscm are rare (2–3%) () and their genome-wide expression profile is intermediate between naïve and central memory T cells. However, Tscm cells have a Fashi, apoptosis-resistant, and drug-resistant, proliferative phenotype, in agreement with their stem cell-like nature. Interestingly, the proliferating cells in HAM/TSP patients were almost exclusively Fashi (Figure B), compatible with a Tscm phenotype.
